MNXR148394: reaction in the MetaNetX namespace

Reaction: 11-cis-retinal = Iodopsin
Not balanced or not checked.

The same reaction in each source database:
- KEGG R03836: 11-cis-Retinal <=> Iodopsin
